6-Oxo-2-hydroxy-7-(4'-chlorophenyl)-3,8,8,8-tetrachloroocta-2E,4E-dienoate <=> 4-Chlorobenzoate
KEGG reaction R05472

[Equation]
6-Oxo-2-hydroxy-7-(4'-chlorophenyl)-3,8,8,8-tetrachloroocta-2E,4E-dienoate <=> 4-Chlorobenzoate

[Compounds]
* 4-Chlorobenzoate (C02370, C7H5ClO2)
* 6-Oxo-2-hydroxy-7-(4'-chlorophenyl)-3,8,8,8-tetrachloroocta-2E,4E-dienoate (C06651, C14H9Cl5O4)

[Substrate-product pairs]
* 4-Chlorobenzoate / 6-Oxo-2-hydroxy-7-(4'-chlorophenyl)-3,8,8,8-tetrachloroocta-2E,4E-dienoate (RC02901)

[Comment]
* multi-step reaction
